Pathway: phosphatidylethanolamine biosynthesis
Organism: Mycolicibacterium vanbaalenii (strain DSM 7251 / JCM 13017 / BCRC 16820 / KCTC 9966 / NRRL B-24157 / PYR-1) (Mycobacterium vanbaalenii)

Class: Phospholipid metabolism

Sub-pathway: phosphatidylethanolamine from CDP-diacylglycerol
Step 2 of 2: Phosphatidylserine decarboxylase proenzyme, gene psd (Mvan_0751), UniProt A1T339, EC 4.1.1.65
  a 1,2-diacyl-sn-glycero-3-phospho-L-serine + H(+) = a 1,2-diacyl-sn-glycero-3-phosphoethanolamine + CO2 [RHEA:20828]
  Cofactors: pyruvate
  Location: Cell membrane; Peripheral membrane protein
  Evidence for the pathway: by sequence model
